SFH12, protein SEC14-like 12 (Arabidopsis thaliana)
===================================================

Lipid-related gene in the LIPID MAPS Proteome Database (LMP010816). Gene ID 829801. UniProt Q94A34.

Synonyms: AP22.26; AP22_26; ATSFH12; SEC14-like 12; SEC14-LIKE 12; SFH12
Alternate names: protein SEC14-like 12
Function: Required for transport of secretory proteins from the Golgi complex (By similarity). Catalyzes the transfer of phosphatidylinositol and phosphatidylcholine between membranes in vitro. {ECO:0000250, ECO:0000269 PubMed:16697077}.
Similarity: Belongs to the SFH family. {ECO:0000305}.
Similarity: Contains 1 CRAL-TRIO domain. {ECO:0000255 PROSITE- ProRule:PRU00056}.
Subcellular Location: Golgi apparatus membrane {ECO:0000250}; Peripheral membrane protein {ECO:0000250}. Cell membrane {ECO:0000250}; Peripheral membrane protein {ECO:0000250}.
Tissue Specificity: Specifically expressed in flowers. {ECO:0000269 PubMed:16697077}.
GO function: phosphatidylinositol transporter activity (IGI)
GO process: phospholipid transport (IGI); protein transport (IEA)
GO component: Golgi apparatus (IEA); plasma membrane (IEA)
Domains: CRAL-TRIO domain; CRAL/TRIO, N-terminal domain